licochalcone A
Homo sapiens, Comparative Toxicogenomics Database, MeSH C070840

Licochalcone A results in increased expression of mRNA:
- BAD, BAK1, BAX, BBC3, BCL2, CASP10, CASP3, CASP8, CCND1, CDKN1A, FAS, MAPK8, TNFRSF10B, TNFRSF25, WEE1 (PMID 30055311)

Licochalcone A results in decreased expression of mRNA:
- AKT1, BIRC5, CCNB1, CDK1, PRKCE, RPS6KB1 (PMID 30055311)
- CCN1, CCN2, PES1, YAP1 (PMID 34845814)
- CYP1B1 (PMID 26134484)

Licochalcone A results in decreased activity of protein:
- CYP1A2, CYP2C19, CYP2C8, CYP2C9, CYP3A4 (PMID 26100226)
- DYRK1A (PMID 31838052)
- SLCO1B1 (PMID 32259555)

Licochalcone A results in decreased expression of protein:
- LATS1, STK4, WWTR1, YAP1 (PMID 34845814)
- PLAU (PMID 30187994)

Licochalcone A results in increased cleavage of protein:
- CASP3, CASP8, CASP9, PARP1 (PMID 30983163)

Licochalcone A results in increased expression of protein:
- DDIT3, EIF2AK3, ERN1, HSPA5 (PMID 38308464)

Licochalcone A results in decreased phosphorylation of protein:
- MAP2K4, MAPK8, MAPK9 (PMID 30187994)

Licochalcone A affects the activity of protein:
- CYP2D6, CYP2E1 (PMID 26100226)

Licochalcone A results in increased expression of protein modified form:
- LATS1, STK4 (PMID 34845814)

Licochalcone A results in increased phosphorylation of protein:
- MAPK1, MAPK3 (PMID 30983163)

Licochalcone A affects the expression of protein modified form:
- PES1 (PMID 34845814)

Interactions in context:
- licochalcone A inhibits the reaction [Tetrachlorodibenzodioxin results in increased activity of AHR protein] (PMID 26134484)
- HSPA5 protein affects the reaction [licochalcone A results in increased cleavage of CASP3 protein] (PMID 38308464)
- SB 203580 inhibits the reaction [licochalcone A results in increased cleavage of CASP3 protein] (PMID 30983163)
- SB 203580 inhibits the reaction [licochalcone A results in increased cleavage of CASP8 protein] (PMID 30983163)
- SB 203580 inhibits the reaction [licochalcone A results in increased cleavage of CASP9 protein] (PMID 30983163)
- licochalcone A inhibits the reaction [Tetrachlorodibenzodioxin results in increased expression of CYP1B1 mRNA] (PMID 26134484)
- licochalcone A inhibits the reaction [[TNF protein co-treated with IFNG protein] results in increased expression of CYP1B1 mRNA] (PMID 26134484)
- HSPA5 protein affects the reaction [licochalcone A results in increased cleavage of DDIT3 protein] (PMID 38308464)
- HSPA5 protein affects the reaction [licochalcone A results in increased cleavage of PARP1 protein] (PMID 38308464)
- licochalcone A inhibits the reaction [IL1B protein results in increased abundance of Dinoprost] (PMID 16354411)
- licochalcone A inhibits the reaction [IL1B protein results in increased abundance of Dinoprostone] (PMID 16354411)
- licochalcone A promotes the reaction [Sorafenib results in decreased phosphorylation of MAP2K4 protein] (PMID 30187994)
- Sorafenib promotes the reaction [licochalcone A results in decreased phosphorylation of MAP2K4 protein] (PMID 30187994)
- licochalcone A promotes the reaction [Sorafenib results in decreased phosphorylation of MAPK8 protein] (PMID 30187994)
- Sorafenib promotes the reaction [licochalcone A results in decreased phosphorylation of MAPK8 protein] (PMID 30187994)
- licochalcone A promotes the reaction [Sorafenib results in decreased phosphorylation of MAPK9 protein] (PMID 30187994)
- Sorafenib promotes the reaction [licochalcone A results in decreased phosphorylation of MAPK9 protein] (PMID 30187994)
- licochalcone A results in decreased expression of and affects the localization of PES1 protein (PMID 34845814)
- licochalcone A promotes the reaction [Sorafenib results in decreased expression of PLAU protein] (PMID 30187994)
- Sorafenib promotes the reaction [licochalcone A results in decreased expression of PLAU protein] (PMID 30187994)
- [licochalcone A results in decreased activity of SLCO1B1 protein] which results in decreased uptake of Fluvastatin (PMID 32259555)
- XMU-MP-1 inhibits the reaction [licochalcone A results in increased expression of STK4 protein modified form] (PMID 34845814)
- licochalcone A inhibits the reaction [Hymecromone results in increased activity of UGT1A1 protein] (PMID 26875642)
- licochalcone A inhibits the reaction [Hymecromone results in increased activity of UGT1A10 protein] (PMID 26875642)
- licochalcone A inhibits the reaction [Hymecromone results in increased activity of UGT1A3 protein] (PMID 26875642)
- licochalcone A inhibits the reaction [Trifluoperazine results in increased activity of UGT1A4 protein] (PMID 26875642)
- licochalcone A inhibits the reaction [Hymecromone results in increased activity of UGT1A6 protein] (PMID 26875642)
- licochalcone A inhibits the reaction [Hymecromone results in increased activity of UGT1A7 protein] (PMID 26875642)
- licochalcone A inhibits the reaction [Hymecromone results in increased activity of UGT1A8 protein] (PMID 26875642)
- licochalcone A inhibits the reaction [Hymecromone results in increased activity of UGT1A9 protein] (PMID 26875642)
- licochalcone A inhibits the reaction [UGT1A9 protein results in increased glucuronidation of Propofol] (PMID 26875642)
- licochalcone A inhibits the reaction [Hymecromone results in increased activity of UGT2B15 protein] (PMID 26875642)
- licochalcone A inhibits the reaction [Hymecromone results in increased activity of UGT2B17 protein] (PMID 26875642)
- licochalcone A inhibits the reaction [Hymecromone results in increased activity of UGT2B4 protein] (PMID 26875642)
- licochalcone A inhibits the reaction [Hymecromone results in increased activity of UGT2B7 protein] (PMID 26875642)
- XMU-MP-1 inhibits the reaction [licochalcone A results in increased expression of YAP1 protein modified form] (PMID 34845814)

Effects on cell and tissue processes:
- HSPA5 protein affects the reaction [licochalcone A results in increased apoptotic process], in Endometrium, Cell Line, Tumor (PMID 38308464)
- licochalcone A results in increased apoptotic process, in Nasopharynx, Cell Line, Tumor (PMID 30983163)
- licochalcone A results in increased apoptotic process, in Endometrium, Cell Line, Tumor (PMID 38308464)
- licochalcone A results in increased apoptotic process, in Endometrium, Tumor Cells, Cultured (PMID 38308464)
- licochalcone A results in decreased cellular metabolic process, in Nasopharynx, Cell Line, Tumor (PMID 30983163)
- licochalcone A results in decreased cellular metabolic process, in Endometrium, Cell Line, Tumor (PMID 38308464)
- licochalcone A results in decreased cellular metabolic process, in Endometrium, Tumor Cells, Cultured (PMID 38308464)
- licochalcone A results in decreased estrogen metabolic process, in Mammary Glands, Human, Epithelial Cells, Cell Line (PMID 26134484)
- [licochalcone A results in decreased estrogen metabolic process] which results in decreased chemical synthesis of 2-methoxyestrone, in Mammary Glands, Human, Epithelial Cells, Cell Line (PMID 26134484)
- [licochalcone A results in decreased estrogen metabolic process] which results in decreased chemical synthesis of 4-hydroxyestrone metabolite, in Mammary Glands, Human, Epithelial Cells, Cell Line (PMID 26134484)
- licochalcone A promotes the reaction [Sorafenib results in increased negative regulation of cell migration], in Hepatocytes, Cell Line, Tumor (PMID 30187994)
- licochalcone A results in increased negative regulation of cell migration, in Hepatocytes, Cell Line, Tumor (PMID 30187994)
- Sorafenib promotes the reaction [licochalcone A results in increased negative regulation of cell migration], in Hepatocytes, Cell Line, Tumor (PMID 30187994)
- licochalcone A inhibits the reaction [Methotrexate results in increased negative regulation of cell population proliferation], in HEK293 Cells (PMID 32259555)
- licochalcone A results in increased negative regulation of cell population proliferation, in Hep G2 Cells (PMID 30055311)
- licochalcone A results in increased negative regulation of cell population proliferation, in Bile Ducts, Cell Line, Tumor (PMID 34845814)
- [licochalcone A results in increased negative regulation of hippo signaling] which results in increased negative regulation of DNA-templated transcription, in Bile Ducts, Cell Line, Tumor (PMID 34845814)
- XMU-MP-1 inhibits the reaction [[licochalcone A results in increased negative regulation of hippo signaling] which results in increased negative regulation of DNA-templated transcription], in Bile Ducts, Cell Line, Tumor (PMID 34845814)
- licochalcone A results in increased negative regulation of G1/S transition of mitotic cell cycle, in Bile Ducts, Cell Line, Tumor (PMID 34845814)
- licochalcone A results in increased negative regulation of G2/M transition of mitotic cell cycle, in Hep G2 Cells (PMID 30055311)
- licochalcone A results in increased negative regulation of hippo signaling, in Bile Ducts, Cell Line, Tumor (PMID 34845814)
- XMU-MP-1 inhibits the reaction [licochalcone A results in increased negative regulation of hippo signaling], in Bile Ducts, Cell Line, Tumor (PMID 34845814)
- licochalcone A results in increased negative regulation of mitotic cell cycle, in Nasopharynx, Cell Line, Tumor (PMID 30983163)
- licochalcone A results in increased negative regulation of protein localization to nucleus, in Bile Ducts, Cell Line, Tumor (PMID 34845814)
- [licochalcone A results in increased negative regulation of protein localization to nucleus] which affects the localization of PES1 protein, in Bile Ducts, Cell Line, Tumor (PMID 34845814)
- licochalcone A results in increased positive regulation of apoptotic process, in Hep G2 Cells (PMID 30055311)
- licochalcone A results in increased positive regulation of reactive oxygen species biosynthetic process, in Hep G2 Cells (PMID 30055311)
- licochalcone A results in increased positive regulation of transcription from RNA polymerase II promoter in response to oxidative stress, in Hep G2 Cells (PMID 26473469)
- licochalcone A results in increased response to antineoplastic agent, in Hepatocytes, Cell Line, Tumor (PMID 30187994)
- licochalcone A results in increased response to antineoplastic agent, in Hepatocytes, Cell Line, Tumor, Heterografts (PMID 30187994)
- [licochalcone A results in increased response to antineoplastic agent] which results in increased susceptibility to Sorafenib, in Hepatocytes, Cell Line, Tumor (PMID 30187994)
- [licochalcone A results in increased response to antineoplastic agent] which results in increased susceptibility to Sorafenib, in Hepatocytes, Cell Line, Tumor, Heterografts (PMID 30187994)
- [Sorafenib results in increased response to antineoplastic agent] which results in increased susceptibility to licochalcone A, in Hepatocytes, Cell Line, Tumor (PMID 30187994)
- [Sorafenib results in increased response to antineoplastic agent] which results in increased susceptibility to licochalcone A, in Hepatocytes, Cell Line, Tumor, Heterografts (PMID 30187994)
